One subsystem of OptFlux repository model iCM925, a genome-scale metabolic model of an organism that the file does not name: 2 reactions and 10 genes.

- g3p + s7p <-> r5p + xu5p-D in the cytoplasm. Transketolase (EC 2.2.1.1), encoded by Cbei_4870 or Cbei_4644 or Cbei_4871 or Cbei_0532 or Cbei_2387 or Cbei_4453.
- r5p <-> ru5p-D in the cytoplasm. Ribose-5-phosphate isomerase (EC 5.3.1.6), encoded by Cbei_0761 or Cbei_2367 or Cbei_0407 or Cbei_0548.

Subsystem: Carbon fixation in photosynthetic organisms /// Pentose phosphate pathway